MNXR118614: 3,4-dihydroxybenzoate: hexaprenyl-diphosphate hexaprenyltransferase

Reaction: 3,4-dihydroxybenzoate (MNXM1137687) + all-trans-hexaprenyl diphosphate (MNXM726465) = diphosphate (MNXM11) + 3,4-dihydroxy-5-(all-trans-hexaprenyl)benzoate (MNXM2783)
Mass and charge balanced.
Compounds:
- 3,4-dihydroxybenzoate (MNXM1137687; chebi:36241), C7H5O4, charge -1, SMILES O=C([O-])C1=CC(O)=C(O)C=C1
- all-trans-hexaprenyl diphosphate (MNXM726465; chebi:58179), C30H49O7P2, charge -3, SMILES CC(C)=CCC/C(C)=C/CC/C(C)=C/CC/C(C)=C/CC/C(C)=C/CC/C(C)=C/COP(=O)([O-])OP(=O)([O-])[O-]
- diphosphate (MNXM11; chebi:33019), HO7P2, charge -3, SMILES [H]OP(=O)([O-])OP(=O)([O-])[O-]
- 3,4-dihydroxy-5-(all-trans-hexaprenyl)benzoate (MNXM2783; chebi:58373), C37H53O4, charge -1, SMILES CC(C)=CCC/C(C)=C/CC/C(C)=C/CC/C(C)=C/CC/C(C)=C/CC/C(C)=C/CC1=CC(C(=O)[O-])=CC(O)=C1O

The same reaction in each source database:
- ModelSEED rxn43421 (3,4-dihydroxybenzoate: hexaprenyl-diphosphate hexaprenyltransferase): Protocatechuate + all-trans-Hexaprenyl diphosphate = PPi + H+ + 3-Hexaprenyl-4,5-dihydroxybenzoate
